Possible Homo sapiens genes, matched automatically to the figure's text: FAM20C, COL6A1, COL6A2, COL6A3, COL6A5, COL6A6, COL7A1, COL8A1, COL8A2, COL9A1, COL9A2, COL9A3, COL10A1, COL11A1, COL11A2, COL12A1, COL13A1, COL14A1, COL15A1, COL16A1, COL17A1, COL18A1, COL19A1, COL20A1, COL21A1, COL22A1, COL23A1, COL24A1, COL25A1, COL26A1, COL27A1, COL28A1, COL1A1, COL1A2, COL4A1, COL4A2, COL4A3, COL4A4, COL4A5, COL4A6, COL5A1, COL5A2, COL5A3, TGFB1, TGFB2, TGFB3, CXCL10, CXCL11, CXCL12, CXCL13, CXCL14, CXCL9, PF4, CXCL1, CXCL2, CXCL3, CXCL5, CXCL6, CXCL8, PPBP, LAP, ACP2, PICALM, LAP3, PDON2

Caption: Proposed mechanisms of radiation-induced myocardial fibrosis (RIMF). Ionizing radiation damages epithelial and endothelial (shown here; red- and green-colored cells are damaged and healthy cells, respectively) cells which in turn induce a coordinated cellular response that also involves the secretion of pro-fibrotic cytokines, such as Transforming Growth Factor b (TGF-β). Moreover, the damaged endothelial cells secrete inflammatory chemokines to recruit neutrophils and macrophages to the injured sites, which in turn release pro-fibrotic cytokines like Platelet-Derived Growth Factor (PDGF), basic Fibroblast Growth Factor (FGF), TGF-β, etc., leading to a chronic inflammatory environment. Additionally, radiation causes perturbations of the cellular homeostasis by the excessive production of reactive oxygen and nitrogen species (ROS and RNS), which can also lead to the activation of TGF-β through the dissociation of the Latency Associated Peptide (LAP) from the active mature form of TGF-β. Another potential mechanism is that the damaged vasculature and the uncontrolled tissue remodeling can initiate the TGF-β signaling pathway through the ROS/RNS imbalance or the up-regulation of the expression of Hypoxia-Inducible Factor 1α (HIF-1α). The activated TGF-β signaling pathway leads to the differentiation and activation of the residual and migrated fibroblasts, characterized by the increased secretion of extracellular matrix (ECM) and collagen deposition.
Paper: Preclinical models of radiation-induced cardiac toxicity: Potential mechanisms and biomarkers. Alexandra D. Dreyfuss, et al. Front Oncol. 2022;12:920867. PMC9596809, F1
Pathway figure: Preclinical models of radiation-induced cardiac toxicity: Potential mechanisms and biomarkers
